PRIM2
Organism: Homo sapiens

Complexes listed under this subunit:
PRIM2 x2 [PDB; PDB:3q36, PDB:5dqo, PDB:5f0q, PDB:6dhw, PDB:3l9q, PDB:5i7m, PDB:5f0s]